An enzyme class
Reactions measured:
- L-Tyrosine <-> beta-Tyrosine
- L-Dopa <-> 3-Amino-3-(3,4-dihydroxyphenyl)propanoic acid
- 3-Chloro-L-tyrosine <-> 3-Amino-3-(3-chloro-4-hydroxyphenyl)propanoic acid

EC 5.4.3.6, tyrosine 2,3-aminomutase (SABIO-RK enzyme)
Other names: L-tyrosine 2,3-aminomutase; tyrosine alpha,beta-mutase
Class: Isomerases > Intramolecular transferases (mutases) > Transferring amino groups